Pathway figure: Scheme of the various interactions between GSTs and MAPK implicated in stress-signaling pathway (adapted from [])
Paper: Regulation of Signal Transduction by Glutathione Transferases. Julie Pajaud, et al. Int J Hepatol. 2012;2012:137676. PMC3474235, F2
Candidate Homo sapiens genes, from OCR of the figure and alias matching: TRAF2, AR, GSTA1, GSTA4

Caption: Scheme of the various interactions between GSTs and MAPK implicated in stress-signaling pathway (adapted from []). The mitogen-activated protein kinase (MAPK) family is composed of three types of kinases: MAP3K, MAP2K, and MAPK. In mammal, 3 major subgroups of MAPK are found: ERK, JNK, and p38. ERK is activated by proliferation and differentiation stimuli whereas JNK and p38 are preferentially activated by environmental stress. Upstream kinases (MAP3K, MAP2K) initiate activation of MAPK cascade in response to environmental changes and MAPK phosphorylate downstream targets such as transcription factors and generate appropriate biological response. Several GSTs are able to interact with various of these MAPK in nonstress conditions. Environmental stress leads to the disruption of these interactions and the activation of the signaling pathway. ROS: reactive oxygen species; UV: ultraviolet; ER: endoplasmic reticulum; TRAF2; TNF-receptor-associated factor 2; ASK1: apoptosis signal-regulating kinase 1; MEKK1:Mitogen-activated protein kinase kinase kinase1; JNK: c-Jun N-terminal kinase 1; ERK: extracellular regulated kinase.
